MNXR155504: Diacylglycerol acylhydrolase (16:1(9Z)/16:1(9Z))

Reaction: 1-acylglycerol (16:1(9Z)) (MNXM1093333) + (9Z)-hexadecenoate (MNXM1107900) = 1,2-Diacyl-sn-glycerol (dihexadec-9-enoyl, n-C16:1) (MNXM3774) + H2O (WATER)
Not balanced or not checked.
Compounds:
- 1-acylglycerol (16:1(9Z)) (MNXM1093333; biggM:mag1619Z)
- (9Z)-hexadecenoate (MNXM1107900; chebi:32372), C16H29O2, charge -1, SMILES CCCCCC/C=C\CCCCCCCC(=O)[O-]
- 1,2-Diacyl-sn-glycerol (dihexadec-9-enoyl, n-C16:1) (MNXM3774; biggM:12dgr161), C35H64O5, charge 0, SMILES CCCCCCC=CCCCCCCCC(=O)OCC(CO)OC(=O)CCCCCCCC=CCCCCCC
- H2O (WATER; mnx:WATER), H2O, charge 0, SMILES [H]O[H]

The same reaction in each source database:
- BiGG DAGAH_HDE_HDE_c (Diacylglycerol acylhydrolase (16:1(9Z)/16:1(9Z))): H+ + Hexadecenoate (n-C16:1) + 1-acylglycerol (16:1(9Z)) = 1,2-Diacyl-sn-glycerol (dihexadec-9-enoyl, n-C16:1) + H2O H2O
